Data on one enzyme class from the literature (BRENDA) (part 1 of 2)
Natural substrates and products in Homo sapiens: 3-methyl-2-oxobutanoate + CoA + NAD+ => 2-methylpropanoyl-CoA + CO2 + NADH + H+ [Adeva-Andany 2017, Blair 2021, Sperringer 2017]; 3-methyl-2-oxopentanoate + CoA + NAD+ => 2-methylbutanoyl-CoA + CO2 + NADH + H+ [Adeva-Andany 2017, Blair 2021, Sperringer 2017]; 4-methyl-2-oxopentanoate + CoA + NAD+ => 3-methylbutanoyl-CoA + CO2 + NADH + H+ [Adeva-Andany 2017, Blair 2021, Sperringer 2017]; the human BCKD complex catalyzes the irreversible oxidative decarboxylation of the branched-chain ketoacids (2-keto-isocaproate derived from leucine, 2-keto-3-methylglutarate obtained from isoleucine, and 2-keto-isovalerate from valine). This reaction produces CO2, NADH, and the respective branched-chain acyl-coA intermediates with a 1:1:1 stoichiometry. The action of BCKD complex generates isovaleryl-CoA from 2-ketoisocaproate (leucine), 2-methylbutyryl-CoA from 2-keto-3-methylglutarate (isoleucine), and isobutyryl-CoA from 2-keto-isovalerate (valine) [Adeva-Andany 2017]; 3-methyl-2-oxobutanoate + CoA + NAD+ => 2-methylpropanoyl-CoA + CO2 + NADH [Bunik 2018]; 3-methyl-2-oxopentanoate + CoA + NAD+ => 2-methylbutanoyl-CoA + CO2 + NADH [Bunik 2018]; 4-methyl-2-oxopentanoate + CoA + NAD+ => 3-methylbutanoyl-CoA + CO2 + NADH [Bunik 2018]
Cofactors in Homo sapiens: CoA [Adeva-Andany 2017, Blair 2021, Bunik 2018, Sperringer 2017]; NAD+ [Adeva-Andany 2017, Blair 2021, Bunik 2018, Sperringer 2017]
Activators (+) in Homo sapiens: thiamine diphosphate (E1 binds thiamine diphosphate, possessing two thiamine-binding pockets located between alpha and beta subunits) [Adeva-Andany 2017]; BCAT2 binding to BCKDH also increases BCKDH activity. Activation of BCKDH with 3,6-dichlorobrenzo(b)thiophene-2-carboxylic acid (BT2), a small-molecule BCKDK inhibitor, improves insulin sensitivity [Blair 2021]
Inhibitors (-) in Homo sapiens: product inhibition of BCKDH by acyl-CoA can occur [Blair 2021]; NADH (product inhibition of BCKDH by NADH) [Blair 2021]
Function in Homo sapiens: malfunction (inactivating homozygous mutations in the gene encoding BCKD kinase (BCKDK) have been identified in families with autism, epilepsy, and intellectual disability by whole exome sequencing. Affected patients show reduced plasma level of branched-chain amino acids. Disease-causing mutations in the genes encoding the subunits E1alpha, E1beta, E2, and E3 of the BCKD complex have been identified to cause the Maple syrup urine disease (MSUD), an autosomal recessive disorder usually diagnosed by newborn screening. Mutations in the subunits E1alpha, E1beta, and E2 cause MSUD types 1A, 1B, and 2, respectively. Mutations in the E3 subunit cause multiple dehydrogenase deficiency, as E3 is the subunit shared by the three 2-ketoacid dehydrogenase complexes (PDH, 2-ketoglutarate dehydrogenase and BCKD). Congenital deficiencies of enzymes involved in branched-chain amino acid metabolism: clinical phenotypes, overview) [Adeva-Andany 2017]; metabolism (the enzyme plays an important role in the catabolism of branched-chain amino acids, detailed overview) [Adeva-Andany 2017]; physiological function (the enzyme system catalyses the oxidative decarboxylation of branched-chain alpha-oxo acids derived from L-leucine, L-isoleucine, and L-valine to branched-chain acyl-CoAs. It belongs to the 2-oxoacid dehydrogenase system family, which also includes EC 1.2.1.104, pyruvate dehydrogenase system, EC 1.2.1.105, 2-oxoglutarate dehydrogenase system, EC 1.4.1.27, glycine cleavage system, and EC 2.3.1.190, acetoin dehydrogenase system. The BCKD complex is a multiprotein enzyme composed of three subunits, E1, E2, and E3. A kinase and a phosphatase are attached to the E1 subunit and regulate the complex activity. The E2 subunit constitutes the center of the complex to which the E1 and E3 components are attached. The E2 subunit consists of 24 identical elements, being a homo-24-meric structure that has three domains: the core domain, the binding domain, and the lipoyl domain (lipoic acid bearing domain). The binding domain attaches the subunits E1 and E3 to E2. The lipoyl domain is essential to substrate channeling within the complex. The core domain contains the active site. The E1 subunit of the BCKD complex is a tetramer composed of two alpha and two beta components (alpha2beta2). E1 is the BCKD complex component, which catalyze the oxidative decarboxylation of branched-chain oxoacid substrates. E1 binds thiamine diphosphate, possessing two thiamine-binding pockets located between alpha and beta subunits. The crystal structure of the E1 subunit has been determined, showing a tetrahedral arrangement of the two alpha and two beta subunits. The branched-chain ketoacid dehydrogenase (BCKD) complex catalyzes the irreversible oxidative decarboxylation of branched-chain ketoacids to produce branched-chain acyl-coenzyme A (coA) derivative esters, which undergo separate catabolic pathways depending on the initial substrate. Ultimately, leucine renders acetoacetate and acetyl-CoA, isoleucine yields propionyl-CoA and acetyl-CoA and the end product of valine catabolism is propionyl-CoA. The activity of the BCKD complex is regulated by phosphorylation and dephosphorylation catalyzed by a kinase and a phosphatase, respectively. The BCKD kinase inhibits the complex whereas the BCKD phosphatase activates it) [Adeva-Andany 2017]
Function in Homo sapiens: malfunction (Maple syrup urine disease (MSUD) is caused by autosomal recessive mutations in either the E1 (BCKDHA/BCKDHB) or E2 (DBT) subunits of BCKDH. Because the E3 (DLD) subunit of BCKDH is shared with PDH and OGDH, mutations in DLD cause more complex disease, and though sometimes labeled MSUD, is more appropriately labeled dihydrolipoamide dehydrogenase deficiency. Mutations in PPM1K can cause a mild variant of MSUD. Overall, disease severity is usually inversely related to residual enzyme activity. These mutations lead to elevated plasma BCAA and BCKA levels, as well as elevated urine levels of sotolone, an otherwise rare byproduct of excess leucine and isoleucine that gives urine a maple syrup-like odor. If left untreated, MSUD can cause cerebral edema, encephalopathy, and ultimately death, underscoring the importance of tight homeostatic regulation of BCAAs. Elevated phosphorylation, and lower activity, of liver BCKDH in various models of diabetes. The decreased liver BCAA oxidation is likely mediated by post-translational inhibition of BCKDH via phosphorylation. The expression of BCAA catabolic gene has been shown to be reduced in tissue from rodent and human failing hearts. BT2 might improve outcomes in heart failure either by activating oxidation in another tissue or by impacting signaling from BCAA-derived metabolites within the heart. Activation of BCKDH with 3,6-dichlorobrenzo(b)thiophene-2-carboxylic acid (BT2), a small-molecule BCKDK inhibitor, improves insulin sensitivity) [Blair 2021]; metabolism (oxidation of branched-chain amino acids (BCAAs: leucine, valine, and isoleucine) is tightly regulated in mammals, distribution and regulation of whole-body BCAA oxidation, key factors influencing the flux of oxidative BCAA disposal in each tissue, detailed overview. Phosphorylation and dephosphorylation of the rate-limiting enzyme, branched-chain alpha-ketoacid dehydrogenase complex directly regulates BCAA oxidation, and various other indirect mechanisms of regulation also exist. BCAT2 and BCKDH can associate to form a metabolon, a supramolecular complex that allows substrates to channel from enzyme to enzyme. Phosphorylation of BCKDH destabilizes BCAT2's interaction with BCKDH) [Blair 2021]; physiological function (BCKDH is a member of the mitochondrial alpha-oxoacid dehydrogenase complex family, along with PDH and OGDH, which together share primary and tertiary structure, as well as likely evolutionary origin. BCKDH is a multienzyme complex made up of three components, E1, E2, and E3. E1 is a heterotetramer composed of two alpha subunits and two beta subunits, encoded by BCKDHA and BCKDHB, respectively. Despite being essential, BCAAs are surprisingly abundant and make up about 35% of essential amino acids and 18% of all amino acids in animal protein. Because BCAAs are essential, animals must balance their intake and loss. All intake comes from diet, and loss occurs through oxidation. The relative abundance of BCAAs in protein is almost always 2.2 : 1.6 : 1.0 leucine : valine : isoleucine, illustrating that the synthesis and oxidation of each individual BCAA are linked to one another. Circulating plasma levels of BCAAs in mammals remain consistent at about 0.2 mM valine, 0.1 mM leucine, and 0.06 mM isoleucine in the fasted state, after feeding, these levels rise briefly but fall back to baseline after a few hours. Together this indicates homeostatic regulation of BCAAs. Basic BCAA oxidative pathway, including a simplified structure showing the regulation of the rate-limiting enzyme, BCKDH. BCAT2 binding to BCKDH also increases BCKDH activity, while phosphorylation of BCKDH destabilizes BCAT2's interaction with BCKDH. Activation of BCKDH with BT2 improves insulin sensitivity. The redistribution of BCAA oxidation towards skeletal muscle drives insulin resistance) [Blair 2021]
Function in Homo sapiens: anaerobic radical intermediate of E1-bound active aldehyde has been trapped by 5,5-dimethyl-1-pyrroline N-oxide (DMPO), which can serve as an artificial substrate-acceptor in the reaction [Bunik 2018]; physiological function (mitochondrial 2-oxoacid dehydrogenase complexes oxidize 2-oxoglutarate, pyruvate, branched-chain 2-oxoacids and 2-oxoadipate to the corresponding acyl-CoAs and reduce NAD+ to NADH. The isolated enzyme complexes generate superoxide anion radical or hydrogen peroxide in defined reactions by leaking electrons to oxygen. But the 2-oxoacid dehydrogenase complexes contribute little to the production of superoxide or hydrogen peroxide relative to other mitochondrial sites at physiological steady-states. The contributions may increase under pathological conditions, in accordance with the high maximum capacities of superoxide or hydrogen peroxide-generating reactions of the complexes, established in isolated mitochondria. The complexes consist of multiple copies of three catalytic components (E1, E2 and E3). The first step of the overall complex reaction is catalyzed by the appropriate 2-oxoacid specific 2-oxoacid dehydrogenase (E1). Employing the diphosphorylated derivative of vitamin B1, ThDP, the E1 components decarboxylate 2-oxoacids to the first reaction product CO2 and ThDP-bound active aldehydes. The decarboxylation reaction is followed by the reductive acylation of the E1 substrate-acceptor, the lipoyl-comprising domain of the second component (E2) of the complexes. E1-catalyzed reaction releasing CO2 is irreversible, and has specific significance in the regulation of the overall process. Formation of the active aldehyde after decarboxylation of an adduct of a 2-oxoacid with thiamine diphosphate in the active site of E1 is a pre-requisite for the ROS-generating reactions by the E1 component and for the physiological reduction of the complex-bound dihydrolipoyl residues, participating in the forward direction of ROS generation by the complexes, overview. The dehydrogenase components E1 and E3 catalyze generation of superoxide and/or hydrogen peroxide in both the isolated and complex-bound state, albeit to different degrees) [Bunik 2018]; malfunction (maple syrup urine disease (MSUD) results from one or more functional mutations in the E1alpha or E1beta subunit proteins of E1 enzyme or E2 enzyme protein of BCKDC, phenotype, overview) [Sperringer 2017]; metabolism (the initial step in the catabolism of BCAAs is reversible transamination of Leu, Ile, and Val with alpha-oxoglutarate to produce their respective branched-chain alpha-oxo acids (BCKAs), alpha-oxoisocaproate, 2-oxo-beta-methylvalerate, and 2-oxoisovalerate (KIC, KMV, and KIV, respectively) and Glu via the branched-chain aminotransferase (BCAT) isozymes. The second step is the oxidative decarboxylation of the BCKAs to produce their respective branched-chain acyl-CoA derivatives by the BCKDC. Oxidative decarboxylation of the BCKAs is highly regulated, because it commits the carbon skeleton of these amino acids to irreversible catabolism, which permits net transfer of BCAA nitrogen to Glu. BCAA catabolic pathway, overview. Mitochondrial BCATm, but not cytosolic BCATc, binds and forms a metabolon with GDH or BCKDC) [Sperringer 2017]
Function in Homo sapiens: physiological function (branched-chain amino acids are key nitrogen donors involved in interorgan and intercellular nitrogen shuttling, and Leu is an important nutrient signal. Unlike most other essential amino acids, BCAAs are initially transaminated in extrahepatic tissues via the branched-chain aminotransferases (BCAT) isozymes, followed by irreversible oxidative decarboxylation of the 2-oxo acid products, catalyzed by the branched-chain 2-oxo acid dehydrogenase enzyme complex (BCKDC), where liver is thought to be a primary site of oxidation. The BCKDC consists of multiple copies of three enzymes: (1) branched-chain 2-oxo acid dehydrogenase (E1-12 copies), (2) dihydrolipoyl transacylase (E2-24 copies), and (3) dihydrolipoyl dehydrogenase (E3-6 copies). The latter is common to all three dehydrogenase complexes. BCKDC activity is controlled via its phosphorylation state of the E1 subunits, with the phosphorylated form rendering the complex inactive. The interorgan/tissue shuttling of BCKA (and other metabolites) for complete oxidation allows for nitrogen transfer and oxidation to occur in different tissues or cells within a tissue, depending on their need for energy, metabolites, or amino acids) [Sperringer 2017]
Localisation in Homo sapiens: mitochondrial inner membrane (human BCKD complex is likely located on the matrix side of the inner mitochondrial membrane) [Adeva-Andany 2017]; mitochondrion [Blair 2021, Bunik 2018, Hull 2018]
Source tissue in Homo sapiens: adipose tissue (subcutaneous) [Adeva-Andany 2017]; brain [Adeva-Andany 2017]; colon [Adeva-Andany 2017]; heart [Adeva-Andany 2017, Sperringer 2017]; kidney [Adeva-Andany 2017, Sperringer 2017]; liver [Adeva-Andany 2017, Blair 2021, Sperringer 2017]; human tissue distribution of the BCKD complex: BCKD is highly found in kidney, liver, brain, and heart, more moderately in skeletal muscle, stomach, and colon. Subcutaneous adipose tissue and small intestine show the lowest BCKD complex activity [Adeva-Andany 2017]; skeletal muscle [Adeva-Andany 2017, Blair 2021, Sperringer 2017]; small intestine [Adeva-Andany 2017]; stomach [Adeva-Andany 2017]; adipose tissue [Blair 2021]; brown adipose tissue [Blair 2021]; tissue-specific preference for BCAA oxidation relative to other fuels [Blair 2021]; astrocyte [Hull 2018]; brain (distribution of BCKD-E1alpha in the human brain, immunohistochemic analysis, overview. Within the hippocampus, neuronal labelling is strongest within the cornu ammonis area 4 (CA4), and weaker in successive CA regions through to CA1. In the cerebral cortex, larger pyramidal cells are strongly immunopositive. Vasculature labelling is observed throughout the cerebral cortex with only weak astrocytic labelling (9/18 brains examined), in the vicinity of the hippocampus and within the white matter. The subependymal and the ependymal tissue are immunopositive) [Hull 2018]; cerebellum (within the cerebellum, there is punctate labelling in the processes of cells within the Purkinje cell layer, most likely to be Bergmann astrocytes. The Purkinje cells themselves are unlabelled (12/18 brains examined) or weakly immunopositive. Within the granule cell layer, rosette like structures (glomeruli) are immunopositive. Within the deep cerebellar nuclei, there is strong granular immunopositivity in small glial cells in contrast to the largely immunonegative neurons) [Hull 2018]; cerebral cortex [Hull 2018]; endothelium [Hull 2018, Sperringer 2017]; hippocampus [Hull 2018]; within the hippocampus, GDH labelling is entirely astrocytic. There is also labelling of astrocytes in the neocortex and white matter, but labelling in the white matter is less dense than that in the cortex. The subpial feltwork of astrocytic processes is strongly immunopositive for GDH in all brain regions, not just in the cerebrum. Neurons are largely unlabelled (16/18 brains examined), apart from occasional pyramidal neurons in the vicinity of blood vessels. The labelling of perivascular astrocytic processes is evident throughout the cerebral cortex and cerebellum, in places, the labelling also involves the adjacent endothelium [Hull 2018]
Source tissue in Homo sapiens: neocortex [Hull 2018]; neuron [Hull 2018]; Kupffer cell [Sperringer 2017]; BCKDC activity is highest in liver but present in all tissues tested. In the liver, BCKDC activity is high, with moderate activity in the kidney and heart, and limited active enzyme in skeletal muscle [Sperringer 2017]
Post-translational modification in Homo sapiens: phosphoprotein (the activity of the BCKD complex is regulated by phosphorylation and dephosphorylation catalyzed by a kinase and a phosphatase, respectively. The BCKD kinase inhibits the complex whereas the BCKD phosphatase activates it) [Adeva-Andany 2017]; phosphoprotein (human BCKDH has two phosphorylation sites targeted by BCKDK, Ser292-alpha and Ser302-alpha, that both reside in the E1 catalytic site. Phosphorylation of Ser292-alpha alone inactivates BCKDH, while phosphorylation of Ser302-alpha appears to have no impact. Dephosphorylation of E1 is carried out by the protein phosphatase Mg2+/Mn2+ dependent 1K (PP2Cm, encoded by PPM1K), thereby activating BCKDH. Phosphorylation of BCKDH destabilizes BCAT2's interaction with BCKDH) [Blair 2021]; phosphoprotein (BCKDC activity is controlled via its phosphorylation state of the E1 subunits, with the phosphorylated form rendering the complex inactive) [Sperringer 2017]
Subunits in Homo sapiens: the BCKD complex is a multiprotein enzyme composed of three subunits, E1, E2, and E3. A kinase and a phosphatase are attached to the E1 subunit and regulate the complex activity. The E1 subunit of the BCKD complex is a tetramer composed of two alpha and two beta components (alpha2beta2). The crystal structure of the E1 subunit has been determined, showing a tetrahedral arrangement of the two alpha and two beta subunits [Adeva-Andany 2017]; heterotetramer (E1 is a heterotetramer composed of two alpha subunits and two beta subunits, encoded by BCKDHA and BCKDHB, respectively) [Blair 2021]; E2 components form oligomeric cores of the complexes, to which peripheral E1 and E3 bind [Bunik 2018]
Cloning in Homo sapiens: genes BCKDHA and BCKDHB, encoding the subunits BCKDHA and BCKDHB if the E1 component, located on chromosome 19q13.2 and 6q14.1, respectively [Sperringer 2017]
Natural substrates and products in Rattus norvegicus: 3-methyl-2-oxobutanoate + CoA + NAD+ => 2-methylpropanoyl-CoA + CO2 + NADH + H+ [Blair 2021, Xing 2018, Sperringer 2017]; 3-methyl-2-oxopentanoate + CoA + NAD+ => 2-methylbutanoyl-CoA + CO2 + NADH + H+ [Blair 2021, Xing 2018, Sperringer 2017]; 4-methyl-2-oxopentanoate + CoA + NAD+ => 3-methylbutanoyl-CoA + CO2 + NADH + H+ [Blair 2021, Xing 2018, Sperringer 2017]
Cofactors in Rattus norvegicus: CoA [Blair 2021, Xing 2018, Sperringer 2017]; NAD+ [Blair 2021, Xing 2018, Sperringer 2017]
Function in Rattus norvegicus: malfunction (elevated phosphorylation, and lower activity, of liver BCKDH in various models of diabetes. The decreased liver BCAA oxidation is likely mediated by post-translational inhibition of BCKDH via phosphorylation. When fed a BCAA-restricted diet, fatty acyl-CoA content in the skeletal muscle of rats decreases and insulin resistance is improved. The expression of BCAA catabolic genes has been shown to be reduced in tissue from rodent and human failing hearts) [Blair 2021]; metabolism (oxidation of branched-chain amino acids (BCAAs: leucine, valine, and isoleucine) is tightly regulated in mammals, distribution and regulation of whole-body BCAA oxidation, key factors influencing the flux of oxidative BCAA disposal in each tissue, detailed overview. Phosphorylation and dephosphorylation of the rate-limiting enzyme, branched-chain alpha-ketoacid dehydrogenase complex directly regulates BCAA oxidation, and various other indirect mechanisms of regulation also exist) [Blair 2021]; physiological function (BCKDH is a member of the mitochondrial alpha-oxoacid dehydrogenase complex family, along with PDH and OGDH, which together share primary and tertiary structure, as well as likely evolutionary origin. BCKDH is a multienzyme complex made up of three components, E1, E2, and E3. E1 is a heterotetramer composed of two alpha subunits and two beta subunits, encoded by BCKDHA and BCKDHB, respectively. Despite being essential, BCAAs are surprisingly abundant and make up about 35% of essential amino acids and 18% of all amino acids in animal protein. Because BCAAs are essential, animals must balance their intake and loss. All intake comes from diet, and loss occurs through oxidation. The relative abundance of BCAAs in protein is almost always 2.2 : 1.6 : 1.0 leucine : valine : isoleucine, illustrating that the synthesis and oxidation of each individual BCAA are linked to one another. Circulating plasma levels of BCAAs in mammals remain consistent at about 0.2 mM valine, 0.1 mM leucine, and 0.06 mM isoleucine in the fasted state, after feeding, these levels rise briefly but fall back to baseline after a few hours. Together this indicates homeostatic regulation of BCAAs. Basic BCAA oxidative pathway, including a simplified structure showing the regulation of the rate-limiting enzyme, BCKDH. The redistribution of BCAA oxidation towards skeletal muscle drives insulin resistance) [Blair 2021]; malfunction (BCKD phosphorylation by BCKD kinase (BCKDK) inactivates BCKD and causes neurocognitive dysfunction, whereas dephosphorylation by specific phosphatase restores BCKD activity. Increased phosphorylated BCKD leads to increased BCKA accumulation causing BCKA-mediated astrocyte activation, cell death, and cognitive dysfunction as found in maple syrup urine disease) [Xing 2018]
Function in Rattus norvegicus: metabolism (divergent induction of branched-chain aminotransferases and phosphorylation of branched chain keto-acid dehydrogenase is a potential mechanism coupling branched-chain keto-acid-mediated-astrocyte activation to branched-chain amino acid depletion-mediated cognitive deficit after traumatic brain injury. Proposed model depicting the coordination of BCAA metabolism between the putative neuron: astrocyte and microglia postinjury, overview) [Xing 2018]; physiological function (the BCKA dehydrogenase (BCKD) complex catalyzes the irreversible oxidative decarboxylation of BCKAs to produce branched-chain acyl-CoA intermediates, which then follow separate catabolic pathways. Branched-chain keto-acids (BCKAs) are metabolized by the mitochondrial branched-chain keto-acid dehydrogenase (BCKD) whose activity is regulated by its phosphorylation state. BCKD phosphorylation by BCKD kinase (BCKDK) inactivates BCKD and causes neurocognitive dysfunction, whereas dephosphorylation by specific phosphatase restores BCKD activity. Brain BCKD activity is dynamically regulated by the balance between its phosphorylation and dephosphorylation cycle) [Xing 2018]; malfunction (maple syrup urine disease (MSUD) results from one or more functional mutations in the E1alpha or E1beta subunit proteins of E1 enzyme or E2 enzyme protein of BCKDC) [Sperringer 2017]; metabolism (the initial step in the catabolism of BCAAs is reversible transamination of Leu, Ile, and Val with alpha-oxoglutarate to produce their respective branched-chain alpha-oxo acids (BCKAs), alpha-oxoisocaproate, 2-oxo-beta-methylvalerate, and 2-oxoisovalerate (KIC, KMV, and KIV, respectively) and Glu via the branched-chain aminotransferase (BCAT) isozymes. The second step is the oxidative decarboxylation of the BCKAs to produce their respective branched-chain acyl-CoA derivatives by the BCKDC. Oxidative decarboxylation of the BCKAs is highly regulated, because it commits the carbon skeleton of these amino acids to irreversible catabolism, which permits net transfer of BCAA nitrogen to Glu. BCAA catabolic pathway, overview. Mitochondrial BCATm, but not cytosolic BCATc, binds and forms a metabolon with GDH or BCKDC) [Sperringer 2017]; physiological function (branched-chain amino acids are key nitrogen donors involved in interorgan and intercellular nitrogen shuttling, and Leu is an important nutrient signal. Unlike most other essential amino acids, BCAAs are initially transaminated in extrahepatic tissues via the branched-chain aminotransferases (BCAT) isozymes, followed by irreversible oxidative decarboxylation of the 2-oxo acid products, catalyzed by the branched-chain 2-oxo acid dehydrogenase enzyme complex (BCKDC), where liver is thought to be a primary site of oxidation. The BCKDC consists of multiple copies of three enzymes: (1) branched-chain 2-oxo acid dehydrogenase (E1-12 copies), (2) dihydrolipoyl transacylase (E2-24 copies), and (3) dihydrolipoyl dehydrogenase (E3-6 copies). The latter is common to all three dehydrogenase complexes. BCKDC activity is controlled via its phosphorylation state of the E1 subunits, with the phosphorylated form rendering the complex inactive. The interorgan/tissue shuttling of BCKA (and other metabolites) for complete oxidation allows for nitrogen transfer and oxidation to occur in different tissues or cells within a tissue, depending on their need for energy, metabolites, or amino acids) [Sperringer 2017]
Expression in Rattus norvegicus: down-regulated (BCKD and BCKDK mRNA decrease significantly immediately after CCI-induced traumatic brain injury (TBI) in the rat. Brain BCKD mRNA levels decrease significantly in the craniotomy, contralateral CCI-induced TBI, and ipsilateral CCI at 4 and 24 h post-TBI, and the decrease remains significant in the contralateral CCI-induced TBI 3 days post-CCI. Phosphorylated BCKD proteins (pBCKD) increase significantly in the ipsilateral-CCI-induced TBI hemisphere. Glutamate treatment (0.025 mM for 24 h) significantly decreases pBCKD protein in neurons) [Xing 2018]; up-regulated (transforming growth factor beta treatment (0.010 mg/ml for 48 h) significantly increases pBCKD protein expression in astrocytes) [Xing 2018]
Localisation in Rattus norvegicus: mitochondrion [Blair 2021, Xing 2018]
Source tissue in Rattus norvegicus: adipose tissue [Blair 2021]; brown adipose tissue [Blair 2021]; liver [Blair 2021, Sperringer 2017]; tissue-specific preference for BCAA oxidation relative to other fuels [Blair 2021]; skeletal muscle [Blair 2021, Sperringer 2017]; astrocyte (primary cortical astrocyte cultures) [Xing 2018]; brain [Xing 2018]; BCKD protein expression is higher in primarily cultured cortical neurons than in astrocytes, whereas pBCKD protein level is higher in astrocytes than in cortical neurons [Xing 2018]; neuron (primary cortical neuronal cultures) [Xing 2018]; endothelium [Sperringer 2017]; heart [Sperringer 2017]; kidney [Sperringer 2017]; BCKDC activity is highest in liver but present in all tissues tested. In the liver, BCKDC activity is high, with moderate activity in the kidney and heart, and limited active enzyme in skeletal muscle [Sperringer 2017]
Post-translational modification in Rattus norvegicus: phosphoprotein (BCKD phosphorylation by BCKD kinase (BCKDK) inactivates BCKD and cause neurocognitive dysfunction, whereas dephosphorylation by specific phosphatase restores BCKD activity) [Xing 2018]; phosphoprotein (BCKDC activity is controlled via its phosphorylation state of the E1 subunits, with the phosphorylated form rendering the complex inactive) [Sperringer 2017]
Subunits in Rattus norvegicus: heterotetramer (E1 is a heterotetramer composed of two alpha subunits and two beta subunits, encoded by BCKDHA and BCKDHB, respectively) [Blair 2021]
Cloning in Rattus norvegicus: quantitative real-time PCR enzyme expression analysis [Xing 2018]

Enzyme: EC 1.2.1.25: branched-chain alpha-keto acid dehydrogenase system.
Synonyms: 2-oxoisovalerate dehydrogenase, alpha-ketoisovalerate dehydrogenase, dehydrogenase, 2-oxoisovalerate (acylating)
BRENDA pathways: valine metabolism
MetaCyc pathways: 2-oxobutanoate degradation I; L-isoleucine degradation I; L-leucine degradation I; L-threonine degradation V; L-valine degradation I; anteiso-branched-chain fatty acid biosynthesis; even iso-branched-chain fatty acid biosynthesis; odd iso-branched-chain fatty acid biosynthesis
Protein in Homo sapiens: BCKDHA (P12694), BCKDHB (P21953) (alpha and beta subunits of complex component E1 (BCKD), a tetramer (alpha2beta2), cf. EC 1.2.4.4) [Adeva-Andany 2017, Blair 2021, Bunik 2018, Hull 2018]; BCKDHA (P12694), BCKDHB (P21953) (subunits BCKDHA and BCKDHB of the E1 component, cf. EC 1.2.4.4) [Sperringer 2017]
Names used in Homo sapiens: BCKD [Adeva-Andany 2017]; branched-chain ketoacid dehydrogenase [Adeva-Andany 2017]; cf. EC 1.2.4.4 [Adeva-Andany 2017, Blair 2021, Bunik 2018, Hull 2018, Sperringer 2017]; BCKDH [Blair 2021]; branched-chain alpha-ketoacid dehydrogenase [Blair 2021]; branched-chain alpha-ketoacid dehydrogenase complex [Blair 2021, Hull 2018]; BCKD complex [Hull 2018]; branched-chain alpha-ketoacid dehydrogenase complex E1alpha subunit [Hull 2018]; BCKDC [Sperringer 2017]; BCKDHA [Sperringer 2017]; BCKDHB [Sperringer 2017]; branched-chain alpha-keto acid dehydrogenase complex [Sperringer 2017]; E1alpha subunit [Sperringer 2017]; E1beta subunit [Sperringer 2017]
Protein in Rattus norvegicus: BCKDHA (P12694), BCKDHB (P21953) (alpha and beta subunits of complex component E1 (BCKD), a tetramer (alpha2beta2), cf. EC 1.2.4.4) [Blair 2021]; studied in [Xing 2018, Sperringer 2017]
Names used in Rattus norvegicus: BCKDH [Blair 2021]; branched-chain alpha-ketoacid dehydrogenase [Blair 2021]; branched-chain alpha-ketoacid dehydrogenase complex [Blair 2021]; cf. EC 1.2.4.4 [Blair 2021]; BCKD [Xing 2018]; BCKDalpha [Xing 2018]; BCKDbeta [Xing 2018]; branched chain keto-acid dehydrogenase [Xing 2018]; branched-chain-keto-acid dehydrogenase alpha [Xing 2018]; branched-chain-keto-acid dehydrogenase beta [Xing 2018]; mitochondrial branched-chain keto-acid dehydrogenase [Xing 2018]; BCKDC [Sperringer 2017]; branched-chain alpha-keto acid dehydrogenase complex [Sperringer 2017]

References:
[Adeva-Andany 2017] Adeva-Andany, M.; Lopez-Maside, L.; Donapetry-Garcia, C.; Fernanndez-Fernanndez, C.; Sixto-Leal, C. Enzymes involved in branched-chain amino acid metabolism in humans (2017), Amino Acids, 49, 1005-1028 .
[Blair 2021] Blair, M.; Neinast, M.; Arany, Z. Whole-body metabolic fate of branched-chain amino acids (2021), Biochem. J., 478, 765-776 .
[Bunik 2018] Bunik, V.; Brand, M. Generation of superoxide and hydrogen peroxide by side reactions of mitochondrial 2-oxoacid dehydrogenase complexes in isolation and in cells (2018), Biol. Chem., 399, 407-420 .
[Xing 2018] Xing, G.; Ren, M.; Verma, A. Divergent induction of branched-chain aminotransferases and phosphorylation of branched chain keto-acid dehydrogenase is a potential mechanism coupling branched-chain keto-acid-mediated-astrocyte activation to branched-chain amino acid depletion-mediated cognitive deficit after traumatic brain injury (2018), J. Neurotrauma, 35, 2482-2494 .
[Hull 2018] Hull, J.; Usmari Moraes, M.; Brookes, E.; Love, S.; Conway, M. Distribution of the branched-chain alpha-ketoacid dehydrogenase complex E1alpha subunit and glutamate dehydrogenase in the human brain and their role in neuro-metabolism (2018), Neurochem. Int., 112, 49-58 .
[Sperringer 2017] Sperringer, J.E.; Addington, A.; Hutson, S.M. Branched-chain amino acids and brain metabolism (2017), Neurochem. Res., 42, 1697-1709 .